Regulon: fhl1 regulon (part 2 of 2)
Species: Schizosaccharomyces pombe
Database: Gene Ontology annotations (PomBase)
Regulator gene: SPAC1142.08, DNA-binding forkhead transcription factor for ribosomal proteins Fhl1

- sks2 (SPBC1709.05), ribosome-associated molecular chaperone Sks2: target of RNA polymerase II cis-regulatory region sequence-specific DNA binding, high-throughput direct assay, PMID 40015273
- dus2 (SPBC1709.06), tRNA dihydrouridine synthase Dus2: target of RNA polymerase II cis-regulatory region sequence-specific DNA binding, high-throughput direct assay, PMID 40015273
- sib3 (SPBC17G9.06c), siderophore-iron biosynthesis protein: target of RNA polymerase II cis-regulatory region sequence-specific DNA binding, high-throughput direct assay, PMID 40015273
- rps2402 (SPBC17G9.07), 40S ribosomal protein eS24: target of RNA polymerase II cis-regulatory region sequence-specific DNA binding, high-throughput direct assay, PMID 40015273
- sim4 (SPBC18E5.03c), kinetochore protein sim4: target of RNA polymerase II cis-regulatory region sequence-specific DNA binding, high-throughput direct assay, PMID 40015273
- rpl1001 (SPBC18E5.04), 60S ribosomal protein L10: target of RNA polymerase II cis-regulatory region sequence-specific DNA binding, high-throughput direct assay, PMID 40015273
- elp5 (SPBC18E5.05c), elongator complex subunit Elp5: target of RNA polymerase II cis-regulatory region sequence-specific DNA binding, high-throughput direct assay, PMID 40015273
- rps21 (SPBC18E5.06), 40S ribosomal protein S21: target of RNA polymerase II cis-regulatory region sequence-specific DNA binding, high-throughput direct assay, PMID 40015273
- ppr2 (SPBC18H10.11c), PPR repeat-containing protein Ppr2: target of RNA polymerase II cis-regulatory region sequence-specific DNA binding, high-throughput direct assay, PMID 40015273
- rpl701 (SPBC18H10.12c), RNase MRP subunit, ribosomal protein L7-like Rpl701: target of RNA polymerase II cis-regulatory region sequence-specific DNA binding, high-throughput direct assay, PMID 40015273
- rps1601 (SPBC18H10.14), 40S ribosomal protein uS9: target of RNA polymerase II cis-regulatory region sequence-specific DNA binding, high-throughput direct assay, PMID 40015273
- cdk11 (SPBC18H10.15), Cdk11-cyclinL compex kinase subunit Cdk11: target of RNA polymerase II cis-regulatory region sequence-specific DNA binding, high-throughput direct assay, PMID 40015273
- mug124 (SPBC19C2.06c), protein mug124: target of RNA polymerase II cis-regulatory region sequence-specific DNA binding, high-throughput direct assay, PMID 40015273
- fba1 (SPBC19C2.07), fructose-bisphosphate aldolase Fba1: target of RNA polymerase II cis-regulatory region sequence-specific DNA binding, high-throughput direct assay, PMID 40015273
- prp38 (SPBC19C2.08), U4/U5/U6 small nuclear ribonucleoprotein complex subunit PRP38: target of RNA polymerase II cis-regulatory region sequence-specific DNA binding, high-throughput direct assay, PMID 40015273
- rps401 (SPBC19F8.08), 40S ribosomal protein eS4: target of RNA polymerase II cis-regulatory region sequence-specific DNA binding, high-throughput direct assay, PMID 40015273
- rps3002 (SPBC19G7.03c), 40S ribosomal protein eS30: target of RNA polymerase II cis-regulatory region sequence-specific DNA binding, high-throughput direct assay, PMID 40015273
- SPOM_SPBC19G7.04 (SPBC19G7.04), protein-DNA covalent cross-linking repair protein: target of RNA polymerase II cis-regulatory region sequence-specific DNA binding, high-throughput direct assay, PMID 40015273
- rps402 (SPBC21B10.10), 40S ribosomal protein eS4: target of RNA polymerase II cis-regulatory region sequence-specific DNA binding, high-throughput direct assay, PMID 40015273
- dpm2 (SPBC21B10.11), dolichol-phosphate mannosyltransferase regulatory subunit Dpm2: target of RNA polymerase II cis-regulatory region sequence-specific DNA binding, high-throughput direct assay, PMID 40015273
- kgd4 (SPBC21B10.14), mitochondrial ribosomal protein Ymr1: target of RNA polymerase II cis-regulatory region sequence-specific DNA binding, high-throughput direct assay, PMID 40015273
- SPOM_SPBC21C3.12C (SPBC21C3.12c), thioredoxin domain-containing protein: target of RNA polymerase II cis-regulatory region sequence-specific DNA binding, high-throughput direct assay, PMID 40015273
- rps1901 (SPBC21C3.13), 40S ribosomal protein eS19: target of RNA polymerase II cis-regulatory region sequence-specific DNA binding, high-throughput direct assay, PMID 40015273
- hrf1 (SPBC25H2.06c), COPII-coated vesicle-associated protein Hrf1: target of RNA polymerase II cis-regulatory region sequence-specific DNA binding, high-throughput direct assay, PMID 40015273
- tif11 (SPBC25H2.07), translation initiation complex factor eIF1A: target of RNA polymerase II cis-regulatory region sequence-specific DNA binding, high-throughput direct assay, PMID 40015273
- gga22 (SPBC25H2.16c), adaptin: target of RNA polymerase II cis-regulatory region sequence-specific DNA binding, high-throughput direct assay, PMID 40015273
- rpl8 (SPBC29A3.04), 60S ribosomal protein eL8: target of RNA polymerase II cis-regulatory region sequence-specific DNA binding, high-throughput direct assay, PMID 40015273
- vps71 (SPBC29A3.05), Swr1 complex histone chaperone module subunit Vps71: target of RNA polymerase II cis-regulatory region sequence-specific DNA binding, high-throughput direct assay, PMID 40015273
- ort1 (SPBC29A3.11c), carboxylic acid transporter: target of RNA polymerase II cis-regulatory region sequence-specific DNA binding, high-throughput direct assay, PMID 40015273
- rps902 (SPBC29A3.12), 40S ribosomal protein uS4: target of RNA polymerase II cis-regulatory region sequence-specific DNA binding, high-throughput direct assay, PMID 40015273
- rpl26 (SPBC29B5.03c), 60S ribosomal protein uL24: target of RNA polymerase II cis-regulatory region sequence-specific DNA binding, high-throughput direct assay, PMID 40015273
- ebs1 (SPBC2F12.03c), EST1 family protein: target of RNA polymerase II cis-regulatory region sequence-specific DNA binding, high-throughput direct assay, PMID 40015273
- gua1 (SPBC2F12.14c), IMP dehydrogenase Gua1: target of RNA polymerase II cis-regulatory region sequence-specific DNA binding, high-throughput direct assay, PMID 40015273
- rrn7 (SPBC336.09c), RNA polymerase I general transcription initiation factor subunit Rrn7: target of RNA polymerase II cis-regulatory region sequence-specific DNA binding, high-throughput direct assay, PMID 40015273
- tif512 (SPBC336.10c), translation elongation and termination factor eIF5A: target of RNA polymerase II cis-regulatory region sequence-specific DNA binding, high-throughput direct assay, PMID 40015273
- vps52 (SPBC336.11), GARP complex subunit Vps52: target of RNA polymerase II cis-regulatory region sequence-specific DNA binding, high-throughput direct assay, PMID 40015273
- cox10 (SPBC365.02c), protoheme IX farnesyltransferase: target of RNA polymerase II cis-regulatory region sequence-specific DNA binding, high-throughput direct assay, PMID 40015273
- rpl2101 (SPBC365.03c), 60S ribosomal protein eL21: target of RNA polymerase II cis-regulatory region sequence-specific DNA binding, high-throughput direct assay, PMID 40015273
- ctf1 (SPBC3B9.11c), cleavage and polyadenylation specificity factor complex subunit Ctf1: target of RNA polymerase II cis-regulatory region sequence-specific DNA binding, high-throughput direct assay, PMID 40015273
- trs23 (SPBC3B9.12), TRAPP complex subunit Trs23: target of RNA polymerase II cis-regulatory region sequence-specific DNA binding, high-throughput direct assay, PMID 40015273
- rpp102 (SPBC3B9.13c), ribosomal protein P1: target of RNA polymerase II cis-regulatory region sequence-specific DNA binding, high-throughput direct assay, PMID 40015273
- trz2 (SPBC3D6.03c), 3'-tRNA-processing endonuclease Trz2: target of RNA polymerase II cis-regulatory region sequence-specific DNA binding, high-throughput direct assay, PMID 40015273
- leu3 (SPBC3E7.16c), 2-isopropylmalate synthase Leu3: target of RNA polymerase II cis-regulatory region sequence-specific DNA binding, high-throughput direct assay, PMID 40015273
- rpl3602 (SPBC405.07), 60S ribosomal protein L36: target of RNA polymerase II cis-regulatory region sequence-specific DNA binding, high-throughput direct assay, PMID 40015273
- rpl1901 (SPBC56F2.02), 60S ribosomal protein L19: target of RNA polymerase II cis-regulatory region sequence-specific DNA binding, high-throughput direct assay, PMID 40015273
- arp10 (SPBC56F2.03), actin-like protein Arp10: target of RNA polymerase II cis-regulatory region sequence-specific DNA binding, high-throughput direct assay, PMID 40015273
- ilv5 (SPBC56F2.12), acetohydroxyacid reductoisomerase: target of RNA polymerase II cis-regulatory region sequence-specific DNA binding, high-throughput direct assay, PMID 40015273
- SPOM_SPBC685.08 (SPBC685.08), uncharacterized protein: target of RNA polymerase II cis-regulatory region sequence-specific DNA binding, high-throughput direct assay, PMID 40015273
- rpl29 (SPBC776.01), 60S ribosomal protein eL29 RPL29: target of RNA polymerase II cis-regulatory region sequence-specific DNA binding, high-throughput direct assay, PMID 40015273
- cog6 (SPBC776.10c), COG complex subunit Cog6: target of RNA polymerase II cis-regulatory region sequence-specific DNA binding, high-throughput direct assay, PMID 40015273
- rpl2801 (SPBC776.11), 60S ribosomal protein uL15: target of RNA polymerase II cis-regulatory region sequence-specific DNA binding, high-throughput direct assay, PMID 40015273
- rpl4302 (SPBC83.02c), 60S ribosomal protein eL43: target of RNA polymerase II cis-regulatory region sequence-specific DNA binding, high-throughput direct assay, PMID 40015273
- dcn1 (SPBC839.03c), neddylation protein Dcn1: target of RNA polymerase II cis-regulatory region sequence-specific DNA binding, high-throughput direct assay, PMID 40015273
- SPOM_SPBP4H10.14C (SPBP4H10.14c), uncharacterized protein: target of RNA polymerase II cis-regulatory region sequence-specific DNA binding, high-throughput direct assay, PMID 40015273
- rpl402 (SPBP8B7.03c), 60S ribosomal protein uL4: target of RNA polymerase II cis-regulatory region sequence-specific DNA binding, high-throughput direct assay, PMID 40015273
- mug45 (SPBP8B7.04), protein mug45: target of RNA polymerase II cis-regulatory region sequence-specific DNA binding, high-throughput direct assay, PMID 40015273
- nce103 (SPBP8B7.05c), carbonate dehydratase: target of RNA polymerase II cis-regulatory region sequence-specific DNA binding, high-throughput direct assay, PMID 40015273
- rpp201 (SPBP8B7.06), ribosomal protein P2: target of RNA polymerase II cis-regulatory region sequence-specific DNA binding, high-throughput direct assay, PMID 40015273
- SPOM_SPBTRNALYS.06 (SPBTRNALYS.06), tRNA-Lys: target of RNA polymerase II cis-regulatory region sequence-specific DNA binding, high-throughput direct assay, PMID 40015273
- rpl101 (SPCC1183.08c), 60S ribosomal protein uL1: target of RNA polymerase II cis-regulatory region sequence-specific DNA binding, high-throughput direct assay, PMID 40015273
- rpl3702 (SPCC1223.05c), 60S ribosomal protein eL37: target of RNA polymerase II cis-regulatory region sequence-specific DNA binding, high-throughput direct assay, PMID 40015273
- tea1 (SPCC1223.06), cell end marker Tea1: target of RNA polymerase II cis-regulatory region sequence-specific DNA binding, high-throughput direct assay, PMID 40015273
- spc19 (SPCC1223.15c), DASH complex subunit Spc19: target of RNA polymerase II cis-regulatory region sequence-specific DNA binding, high-throughput direct assay, PMID 40015273
- SPOM_SPCC1235.01 (SPCC1235.01), uncharacterized protein: target of RNA polymerase II cis-regulatory region sequence-specific DNA binding, high-throughput direct assay, PMID 40015273
- rps1802 (SPCC1259.01c), 40S ribosomal protein uS13: target of RNA polymerase II cis-regulatory region sequence-specific DNA binding, high-throughput direct assay, PMID 40015273
- ole1 (SPCC1281.06c), acyl-coA desaturase: target of RNA polymerase II cis-regulatory region sequence-specific DNA binding, high-throughput direct assay, PMID 40015273
- rpl2302 (SPCC1322.11), 60S ribosomal protein L23: target of RNA polymerase II cis-regulatory region sequence-specific DNA binding, high-throughput direct assay, PMID 40015273
- spt2 (SPCC1393.02c), histone H3-H4 chaperone Spt2: target of RNA polymerase II cis-regulatory region sequence-specific DNA binding, high-throughput direct assay, PMID 40015273
- rps1501 (SPCC1393.03), 40S ribosomal protein uS19: target of RNA polymerase II cis-regulatory region sequence-specific DNA binding, high-throughput direct assay, PMID 40015273
- fta4 (SPCC1393.04), protein Fta4: target of RNA polymerase II cis-regulatory region sequence-specific DNA binding, high-throughput direct assay, PMID 40015273
- fil1 (SPCC1393.08), zf-GATA type transcription factor: target of RNA polymerase II cis-regulatory region sequence-specific DNA binding, high-throughput direct assay, PMID 40015273
- tef5 (SPCC1450.04), translation elongation factor 1 subunit beta: target of RNA polymerase II cis-regulatory region sequence-specific DNA binding, high-throughput direct assay, PMID 40015273
- mis16 (SPCC1672.10), histone H4 chaperone, CENP-A recruiting complex CENP-A chaperone Mis16: target of RNA polymerase II cis-regulatory region sequence-specific DNA binding, high-throughput direct assay, PMID 40015273
- rpl1902 (SPCC1682.14), 60S ribosomal protein L19: target of RNA polymerase II cis-regulatory region sequence-specific DNA binding, high-throughput direct assay, PMID 40015273
- mug122 (SPCC1682.15), PX/PXA domain protein: target of RNA polymerase II cis-regulatory region sequence-specific DNA binding, high-throughput direct assay, PMID 40015273
- rpl1201 (SPCC16C4.13c), 60S ribosomal protein uL11: target of RNA polymerase II cis-regulatory region sequence-specific DNA binding, high-throughput direct assay, PMID 40015273
- rpp21 (SPCC16C4.19), RNase MRP subunit: target of RNA polymerase II cis-regulatory region sequence-specific DNA binding, high-throughput direct assay, PMID 40015273
- pre10 (SPCC1795.04c), proteasome core particle subunit alpha 7 Pre10: target of RNA polymerase II cis-regulatory region sequence-specific DNA binding, high-throughput direct assay, PMID 40015273
- map2 (SPCC1795.06), P-factor pheromone Map2: target of RNA polymerase II cis-regulatory region sequence-specific DNA binding, high-throughput direct assay, PMID 40015273
- svp26 (SPCC1795.10c), protein SVP26: target of RNA polymerase II cis-regulatory region sequence-specific DNA binding, high-throughput direct assay, PMID 40015273
- sum3 (SPCC1795.11), translation initiation RNA helicase Sum3: target of RNA polymerase II cis-regulatory region sequence-specific DNA binding, high-throughput direct assay, PMID 40015273
- dph7 (SPCC18.15), WD repeat-containing protein: target of RNA polymerase II cis-regulatory region sequence-specific DNA binding, high-throughput direct assay, PMID 40015273
- SPOM_SPCC18.20 (SPCC18.20), uncharacterized protein: target of RNA polymerase II cis-regulatory region sequence-specific DNA binding, high-throughput direct assay, PMID 40015273
- rps1702 (SPCC24B10.09), 40S ribosomal protein eS17: target of RNA polymerase II cis-regulatory region sequence-specific DNA binding, high-throughput direct assay, PMID 40015273
- rps2802 (SPCC285.15c), 40S ribosomal protein eS28: target of RNA polymerase II cis-regulatory region sequence-specific DNA binding, high-throughput direct assay, PMID 40015273
- pmp20 (SPCC330.06c), thioredoxin-related chaperone Pmp20: target of RNA polymerase II cis-regulatory region sequence-specific DNA binding, high-throughput direct assay, PMID 40015273
- rpl2402 (SPCC330.14c), 60S ribosomal protein eL24: target of RNA polymerase II cis-regulatory region sequence-specific DNA binding, high-throughput direct assay, PMID 40015273
- new25 (SPCC330.21), protein new25: target of RNA polymerase II cis-regulatory region sequence-specific DNA binding, high-throughput direct assay, PMID 40015273
- bis1 (SPCC364.02c), splicing factor Bis1: target of RNA polymerase II cis-regulatory region sequence-specific DNA binding, high-throughput direct assay, PMID 40015273
- rps2 (SPCC576.08c), 40S ribosomal protein uS5: target of RNA polymerase II cis-regulatory region sequence-specific DNA binding, high-throughput direct assay, PMID 40015273
- rps20 (SPCC576.09), 40S ribosomal protein uS10: target of RNA polymerase II cis-regulatory region sequence-specific DNA binding, high-throughput direct assay, PMID 40015273
- rpt3 (SPCC576.10c), proteasome regulatory subunit Rpt3: target of RNA polymerase II cis-regulatory region sequence-specific DNA binding, high-throughput direct assay, PMID 40015273
- rpl2802 (SPCC5E4.07), 60S ribosomal protein uL15: target of RNA polymerase II cis-regulatory region sequence-specific DNA binding, high-throughput direct assay, PMID 40015273
- rng3 (SPCC613.04c), UCS-domain protein Rng3: target of RNA polymerase II cis-regulatory region sequence-specific DNA binding, high-throughput direct assay, PMID 40015273
- rpl35 (SPCC613.05c), 60S ribosomal protein L35: target of RNA polymerase II cis-regulatory region sequence-specific DNA binding, high-throughput direct assay, PMID 40015273
- rpl902 (SPCC613.06), 60S ribosomal protein L9: target of RNA polymerase II cis-regulatory region sequence-specific DNA binding, high-throughput direct assay, PMID 40015273
- bcd1 (SPCC613.07), snoRNA biogenesis protein: target of RNA polymerase II cis-regulatory region sequence-specific DNA binding, high-throughput direct assay, PMID 40015273
- rpl6 (SPCC622.18), 60S ribosomal protein eL6: target of RNA polymerase II cis-regulatory region sequence-specific DNA binding, high-throughput direct assay, PMID 40015273
- jmj4 (SPCC622.19), histone demethylase Jmj4: target of RNA polymerase II cis-regulatory region sequence-specific DNA binding, high-throughput direct assay, PMID 40015273
- rpl39 (SPCC663.04), 60S ribosomal protein eL39 RPL39: target of RNA polymerase II cis-regulatory region sequence-specific DNA binding, high-throughput direct assay, PMID 40015273
- rpl2702 (SPCC74.05), 60S ribosomal protein eL27: target of RNA polymerase II cis-regulatory region sequence-specific DNA binding, high-throughput direct assay, PMID 40015273
- mak3 (SPCC74.06), phosphorelay sensor kinase Mak3: target of RNA polymerase II cis-regulatory region sequence-specific DNA binding, high-throughput direct assay, PMID 40015273
- pwi1 (SPCC825.05c), splicing coactivator Pwi1: target of RNA polymerase II cis-regulatory region sequence-specific DNA binding, high-throughput direct assay, PMID 40015273
- tcb1 (SPCC962.01), tricalbin, C2 domain protein (phospholipid binding) ER-plasma membrane tethering protein Tcb1: target of RNA polymerase II cis-regulatory region sequence-specific DNA binding, high-throughput direct assay, PMID 40015273
- rps1201 (SPCC962.04), 40S ribosomal protein eS12: target of RNA polymerase II cis-regulatory region sequence-specific DNA binding, high-throughput direct assay, PMID 40015273
- ast1 (SPCC962.05), XP-G family protein ast1: target of RNA polymerase II cis-regulatory region sequence-specific DNA binding, high-throughput direct assay, PMID 40015273
- mob2 (SPCC970.04c), protein kinase activator Mob2: target of RNA polymerase II cis-regulatory region sequence-specific DNA binding, high-throughput direct assay, PMID 40015273
- rpl3601 (SPCC970.05), 60S ribosomal protein L36: target of RNA polymerase II cis-regulatory region sequence-specific DNA binding, high-throughput direct assay, PMID 40015273
- rpl35A01 (SPCP31B10.08c), 60S ribosomal protein eL33: target of RNA polymerase II cis-regulatory region sequence-specific DNA binding, high-throughput direct assay, PMID 40015273
- ade10 (SPCPB16A4.03c), bifunctional IMP cyclohydrolase/phosphoribosylaminoimidazolecarboxamideformyltransferase: target of RNA polymerase II cis-regulatory region sequence-specific DNA binding, high-throughput direct assay, PMID 40015273
- SPOM_SPNCRNA.1013 (SPNCRNA.1013), ncRNA: target of RNA polymerase II cis-regulatory region sequence-specific DNA binding, high-throughput direct assay, PMID 40015273
- SPOM_SPNCRNA.1015 (SPNCRNA.1015), ncRNA: target of RNA polymerase II cis-regulatory region sequence-specific DNA binding, high-throughput direct assay, PMID 40015273
- SPOM_SPNCRNA.1030 (SPNCRNA.1030), ncRNA: target of RNA polymerase II cis-regulatory region sequence-specific DNA binding, high-throughput direct assay, PMID 40015273
- SPOM_SPNCRNA.1031 (SPNCRNA.1031), ncRNA: target of RNA polymerase II cis-regulatory region sequence-specific DNA binding, high-throughput direct assay, PMID 40015273
- SPOM_SPNCRNA.1032 (SPNCRNA.1032), ncRNA: target of RNA polymerase II cis-regulatory region sequence-specific DNA binding, high-throughput direct assay, PMID 40015273
- SPOM_SPNCRNA.1034 (SPNCRNA.1034), ncRNA: target of RNA polymerase II cis-regulatory region sequence-specific DNA binding, high-throughput direct assay, PMID 40015273
- SPOM_SPNCRNA.110 (SPNCRNA.110), ncRNA: target of RNA polymerase II cis-regulatory region sequence-specific DNA binding, high-throughput direct assay, PMID 40015273
- SPOM_SPNCRNA.1103 (SPNCRNA.1103), ncRNA: target of RNA polymerase II cis-regulatory region sequence-specific DNA binding, high-throughput direct assay, PMID 40015273
- SPOM_SPNCRNA.1111 (SPNCRNA.1111), ncRNA: target of RNA polymerase II cis-regulatory region sequence-specific DNA binding, high-throughput direct assay, PMID 40015273
- SPOM_SPNCRNA.1112 (SPNCRNA.1112), ncRNA: target of RNA polymerase II cis-regulatory region sequence-specific DNA binding, high-throughput direct assay, PMID 40015273
- SPOM_SPNCRNA.1116 (SPNCRNA.1116), ncRNA: target of RNA polymerase II cis-regulatory region sequence-specific DNA binding, high-throughput direct assay, PMID 40015273
- SPOM_SPNCRNA.1150 (SPNCRNA.1150), ncRNA: target of RNA polymerase II cis-regulatory region sequence-specific DNA binding, high-throughput direct assay, PMID 40015273
- SPOM_SPNCRNA.1225 (SPNCRNA.1225), ncRNA: target of RNA polymerase II cis-regulatory region sequence-specific DNA binding, high-throughput direct assay, PMID 40015273
- SPOM_SPNCRNA.1245 (SPNCRNA.1245), ncRNA: target of RNA polymerase II cis-regulatory region sequence-specific DNA binding, high-throughput direct assay, PMID 40015273
- SPOM_SPNCRNA.1261 (SPNCRNA.1261), ncRNA: target of RNA polymerase II cis-regulatory region sequence-specific DNA binding, high-throughput direct assay, PMID 40015273
- rrk1 (SPNCRNA.128), ncRNA: target of RNA polymerase II cis-regulatory region sequence-specific DNA binding, high-throughput direct assay, PMID 40015273
- SPOM_SPNCRNA.1355 (SPNCRNA.1355), ncRNA: target of RNA polymerase II cis-regulatory region sequence-specific DNA binding, high-throughput direct assay, PMID 40015273
- SPOM_SPNCRNA.141 (SPNCRNA.141), ncRNA: target of RNA polymerase II cis-regulatory region sequence-specific DNA binding, high-throughput direct assay, PMID 40015273
- SPOM_SPNCRNA.1434 (SPNCRNA.1434), ncRNA: target of RNA polymerase II cis-regulatory region sequence-specific DNA binding, high-throughput direct assay, PMID 40015273
- SPOM_SPNCRNA.1444 (SPNCRNA.1444), ncRNA: target of RNA polymerase II cis-regulatory region sequence-specific DNA binding, high-throughput direct assay, PMID 40015273
- SPOM_SPNCRNA.1461 (SPNCRNA.1461), ncRNA: target of RNA polymerase II cis-regulatory region sequence-specific DNA binding, high-throughput direct assay, PMID 40015273
- SPOM_SPNCRNA.1464 (SPNCRNA.1464), ncRNA: target of RNA polymerase II cis-regulatory region sequence-specific DNA binding, high-throughput direct assay, PMID 40015273
- SPOM_SPNCRNA.1465 (SPNCRNA.1465), ncRNA: target of RNA polymerase II cis-regulatory region sequence-specific DNA binding, high-throughput direct assay, PMID 40015273
- SPOM_SPNCRNA.1484 (SPNCRNA.1484), ncRNA: target of RNA polymerase II cis-regulatory region sequence-specific DNA binding, high-throughput direct assay, PMID 40015273
- SPOM_SPNCRNA.1582 (SPNCRNA.1582), ncRNA: target of RNA polymerase II cis-regulatory region sequence-specific DNA binding, high-throughput direct assay, PMID 40015273
- SPOM_SPNCRNA.1594 (SPNCRNA.1594), ncRNA: target of RNA polymerase II cis-regulatory region sequence-specific DNA binding, high-throughput direct assay, PMID 40015273
- SPOM_SPNCRNA.1627 (SPNCRNA.1627), ncRNA: target of RNA polymerase II cis-regulatory region sequence-specific DNA binding, high-throughput direct assay, PMID 40015273
- SPOM_SPNCRNA.1666 (SPNCRNA.1666), ncRNA: target of RNA polymerase II cis-regulatory region sequence-specific DNA binding, high-throughput direct assay, PMID 40015273
- SPOM_SPNCRNA.1683 (SPNCRNA.1683), ncRNA: target of RNA polymerase II cis-regulatory region sequence-specific DNA binding, high-throughput direct assay, PMID 40015273
- SPOM_SPNCRNA.1686 (SPNCRNA.1686), ncRNA: target of RNA polymerase II cis-regulatory region sequence-specific DNA binding, high-throughput direct assay, PMID 40015273
- SPOM_SPNCRNA.189 (SPNCRNA.189), ncRNA: target of RNA polymerase II cis-regulatory region sequence-specific DNA binding, high-throughput direct assay, PMID 40015273
- SPOM_SPNCRNA.219 (SPNCRNA.219), ncRNA: target of RNA polymerase II cis-regulatory region sequence-specific DNA binding, high-throughput direct assay, PMID 40015273
- SPOM_SPNCRNA.258 (SPNCRNA.258), ncRNA: target of RNA polymerase II cis-regulatory region sequence-specific DNA binding, high-throughput direct assay, PMID 40015273
- SPOM_SPNCRNA.414 (SPNCRNA.414), ncRNA: target of RNA polymerase II cis-regulatory region sequence-specific DNA binding, high-throughput direct assay, PMID 40015273
- SPOM_SPNCRNA.432 (SPNCRNA.432), ncRNA: target of RNA polymerase II cis-regulatory region sequence-specific DNA binding, high-throughput direct assay, PMID 40015273
- SPOM_SPNCRNA.467 (SPNCRNA.467), ncRNA: target of RNA polymerase II cis-regulatory region sequence-specific DNA binding, high-throughput direct assay, PMID 40015273
- SPOM_SPNCRNA.471 (SPNCRNA.471), ncRNA: target of RNA polymerase II cis-regulatory region sequence-specific DNA binding, high-throughput direct assay, PMID 40015273
- SPOM_SPNCRNA.477 (SPNCRNA.477), ncRNA: target of RNA polymerase II cis-regulatory region sequence-specific DNA binding, high-throughput direct assay, PMID 40015273
- snR48 (SPNCRNA.497), ncRNA: target of RNA polymerase II cis-regulatory region sequence-specific DNA binding, high-throughput direct assay, PMID 40015273
- prl53 (SPNCRNA.53), ncRNA: target of RNA polymerase II cis-regulatory region sequence-specific DNA binding, high-throughput direct assay, PMID 40015273
- SPOM_SPNCRNA.565 (SPNCRNA.565), ncRNA: target of RNA polymerase II cis-regulatory region sequence-specific DNA binding, high-throughput direct assay, PMID 40015273
- SPOM_SPNCRNA.645 (SPNCRNA.645), ncRNA: target of RNA polymerase II cis-regulatory region sequence-specific DNA binding, high-throughput direct assay, PMID 40015273
- SPOM_SPNCRNA.647 (SPNCRNA.647), ncRNA: target of RNA polymerase II cis-regulatory region sequence-specific DNA binding, high-throughput direct assay, PMID 40015273
- SPOM_SPNCRNA.648 (SPNCRNA.648), ncRNA: target of RNA polymerase II cis-regulatory region sequence-specific DNA binding, high-throughput direct assay, PMID 40015273
- snoZ (SPNCRNA.659), ncRNA: target of RNA polymerase II cis-regulatory region sequence-specific DNA binding, high-throughput direct assay, PMID 40015273
- SPOM_SPNCRNA.722 (SPNCRNA.722), ncRNA: target of RNA polymerase II cis-regulatory region sequence-specific DNA binding, high-throughput direct assay, PMID 40015273
- SPOM_SPNCRNA.723 (SPNCRNA.723), ncRNA: target of RNA polymerase II cis-regulatory region sequence-specific DNA binding, high-throughput direct assay, PMID 40015273
- SPOM_SPNCRNA.741 (SPNCRNA.741), ncRNA: target of RNA polymerase II cis-regulatory region sequence-specific DNA binding, high-throughput direct assay, PMID 40015273
- SPOM_SPNCRNA.806 (SPNCRNA.806), ncRNA: target of RNA polymerase II cis-regulatory region sequence-specific DNA binding, high-throughput direct assay, PMID 40015273
- SPOM_SPNCRNA.807 (SPNCRNA.807), ncRNA: target of RNA polymerase II cis-regulatory region sequence-specific DNA binding, high-throughput direct assay, PMID 40015273
- mrp1 (SPNCRNA.82), ncRNA: target of RNA polymerase II cis-regulatory region sequence-specific DNA binding, high-throughput direct assay, PMID 40015273
- SPOM_SPNCRNA.826 (SPNCRNA.826), ncRNA: target of RNA polymerase II cis-regulatory region sequence-specific DNA binding, high-throughput direct assay, PMID 40015273
- SPOM_SPNCRNA.87 (SPNCRNA.87), ncRNA: target of RNA polymerase II cis-regulatory region sequence-specific DNA binding, high-throughput direct assay, PMID 40015273
- SPOM_SPNCRNA.942 (SPNCRNA.942), ncRNA: target of RNA polymerase II cis-regulatory region sequence-specific DNA binding, high-throughput direct assay, PMID 40015273
- SPOM_SPNCRNA.972 (SPNCRNA.972), ncRNA: target of RNA polymerase II cis-regulatory region sequence-specific DNA binding, high-throughput direct assay, PMID 40015273
- SPOM_SPRRNA.41 (SPRRNA.41), 5S ribosomal RNA: target of RNA polymerase II cis-regulatory region sequence-specific DNA binding, high-throughput direct assay, PMID 40015273
- snR40 (SPSNORNA.01), ncRNA: target of RNA polymerase II cis-regulatory region sequence-specific DNA binding, high-throughput direct assay, PMID 40015273
- snoZ8 (SPSNORNA.02), ncRNA: target of RNA polymerase II cis-regulatory region sequence-specific DNA binding, high-throughput direct assay, PMID 40015273
- snoZ7 (SPSNORNA.03), ncRNA: target of RNA polymerase II cis-regulatory region sequence-specific DNA binding, high-throughput direct assay, PMID 40015273
- snoZ5 (SPSNORNA.04), ncRNA: target of RNA polymerase II cis-regulatory region sequence-specific DNA binding, high-throughput direct assay, PMID 40015273
- snoZ4 (SPSNORNA.05), ncRNA: target of RNA polymerase II cis-regulatory region sequence-specific DNA binding, high-throughput direct assay, PMID 40015273
- snoZ3 (SPSNORNA.06), ncRNA: target of RNA polymerase II cis-regulatory region sequence-specific DNA binding, high-throughput direct assay, PMID 40015273
- snR41 (SPSNORNA.07), ncRNA: target of RNA polymerase II cis-regulatory region sequence-specific DNA binding, high-throughput direct assay, PMID 40015273
- snR70 (SPSNORNA.08), ncRNA: target of RNA polymerase II cis-regulatory region sequence-specific DNA binding, high-throughput direct assay, PMID 40015273
- snR51b (SPSNORNA.09), ncRNA: target of RNA polymerase II cis-regulatory region sequence-specific DNA binding, high-throughput direct assay, PMID 40015273
- snoZ16 (SPSNORNA.10), ncRNA: target of RNA polymerase II cis-regulatory region sequence-specific DNA binding, high-throughput direct assay, PMID 40015273
- snoU24b (SPSNORNA.11), ncRNA: target of RNA polymerase II cis-regulatory region sequence-specific DNA binding, high-throughput direct assay, PMID 40015273
- snoR56 (SPSNORNA.16), ncRNA: target of RNA polymerase II cis-regulatory region sequence-specific DNA binding, high-throughput direct assay, PMID 40015273
- snoR69 (SPSNORNA.19), ncRNA: target of RNA polymerase II cis-regulatory region sequence-specific DNA binding, high-throughput direct assay, PMID 40015273
- snoR54 (SPSNORNA.22), ncRNA: target of RNA polymerase II cis-regulatory region sequence-specific DNA binding, high-throughput direct assay, PMID 40015273
- snoZ15 (SPSNORNA.23), ncRNA: target of RNA polymerase II cis-regulatory region sequence-specific DNA binding, high-throughput direct assay, PMID 40015273
- snoR39b (SPSNORNA.24), ncRNA: target of RNA polymerase II cis-regulatory region sequence-specific DNA binding, high-throughput direct assay, PMID 40015273
- snr62 (SPSNORNA.30), ncRNA: target of RNA polymerase II cis-regulatory region sequence-specific DNA binding, high-throughput direct assay, PMID 40015273
- sno12 (SPSNORNA.32), ncRNA: target of RNA polymerase II cis-regulatory region sequence-specific DNA binding, high-throughput direct assay, PMID 40015273
- snR93 (SPSNORNA.45), ncRNA: target of RNA polymerase II cis-regulatory region sequence-specific DNA binding, high-throughput direct assay, PMID 40015273
- snR88 (SPSNORNA.53), ncRNA: target of RNA polymerase II cis-regulatory region sequence-specific DNA binding, high-throughput direct assay, PMID 40015273
- snr79 (SPSNORNA.54), ncRNA: target of RNA polymerase II cis-regulatory region sequence-specific DNA binding, high-throughput direct assay, PMID 40015273
